Fosphenytoin Action Pathway (New) (SMP0126257, PW127846)

Organism: Homo sapiens
Category: Metabolite Pathway / Drug Action

Summary
Fosphenytoin is an antiepileptic agent used for the management of generalized convulsive status epilepticus and prevention and treatment of seizures occurring during neurosurgery. It can be found under the brand names Cerebyx and Sesquient. Fosphenytoin is a water-soluble phenytoin prodrug used only in hospitals for the treatment of epileptic seizures. It works by slowing down impulses in the brain that cause seizures. Its main mechanism is to block frequency-dependent, use-dependent and voltage-dependent neuronal sodium channels, and therefore limit repetitive firing of action potentials. Fosphenytoin is a prodrug of phenytoin and accordingly, its anticonvulsant effects are attributable to phenytoin. Fosphenytion is metabolized in the liver by CYP 2C9 enzymes. Phenytoin acts on sodium channels on the neuronal cell membrane, limiting the spread of seizure activity and reducing seizure propagation. By promoting sodium efflux from neurons, phenytoin tends to stabilize the threshold against hyperexcitability caused by excessive stimulation or environmental changes capable of reducing membrane sodium gradient. This includes the reduction of post-tetanic potentiation at synapses. Loss of post-tetanic potentiation prevents cortical seizure foci from detonating adjacent cortical areas. Some side effects of using fosphenytoin may include itching, burning, confusion, and loss of coordination.

Proteins
Glutamate receptor 1 (GRIA1, P42261); Glutamate receptor 2 (GRIA2, P42262); Glutamate [NMDA] receptor subunit epsilon-1 (GRIN2A, Q12879); Glutamate [NMDA] receptor subunit zeta-1 (GRIN1, Q05586); Glutamate [NMDA] receptor subunit epsilon-3 (GRIN2C, Q14957); Glutamate [NMDA] receptor subunit epsilon-2 (GRIN2B, Q13224); Glutamate [NMDA] receptor subunit epsilon-4 (GRIN2D, O15399); Glutamate [NMDA] receptor subunit 3A (GRIN3A, Q8TCU5); Glutamate [NMDA] receptor subunit 3B (GRIN3B, O60391); Sodium channel protein type 5 subunit alpha (SCN5A, Q14524); Potassium voltage-gated channel subfamily D member 2 (KCND2, Q9NZV8); Kv channel-interacting protein 2 (KCNIP2, Q9NS61); Voltage-dependent P/Q-type calcium channel subunit alpha-1A (CACNA1A, O00555); Voltage-dependent L-type calcium channel subunit beta-1 (CACNB1, Q02641); Voltage-dependent calcium channel subunit alpha-2/delta-2 (CACNA2D2, Q9NY47); Voltage-dependent T-type calcium channel subunit alpha-1H (CACNA1H, O95180); Voltage-dependent T-type calcium channel subunit alpha-1G (CACNA1G, O43497); Multidrug resistance-associated protein 4 (ABCC4, O15439); Solute carrier family 22 member 11 (SLC22A11, Q9NSA0); Alkaline phosphatase, tissue-nonspecific isozyme (ALPL, P05186); Cytochrome P450 2C9 (CYP2C9, P11712)

Compounds and other labels in the diagram
Calcium; Fosphenytoin; Inhibition; Phenytoin; Potassium; Sodium

References
PMID 29126136, PMID 12716241, PMID 8649612, PMID 9843794, PMID 10470851, PMID 10551270, PMID 11287421, PMID 10676964, PMID 11263977, PMID 11176968, PMID 10049321, PMID 8898206, PMID 1385409, PMID 1309651, PMID 7916667, PMID 9880589, PMID 10766861, PMID 10762351, PMID 1652753, PMID 1320959